macluraxanthone C
Tetronarce californica, Comparative Toxicogenomics Database, MeSH C419729

Interactions in context:
- macluraxanthone C binds to and results in decreased activity of ACHE protein (PMID 19596285)
